Wnt/Beta-catenin pathway in cancer stem cells
Targeting cancer stem cell pathways for cancer therapy. Liqun Yang, et al. Signal Transduct Target Ther. 2020;5:8. PMC7005297, F1

Wnt/β-catenin pathway in cancer stem cells. The canonical Wnt/β-catenin pathway regulates the pluripotency of CSCs and determines the differentiation fate of CSCs. In the absence of Wnt signaling, β-catenin is bound to the Axin complex, which contains APC and GSK3β, and is phosphorylated, leading to ubiquitination and proteasomal degradation through the β-Trcp pathway. However, the complex (TAZ/YAP), the long noncoding RNA TIC1 and proteins (TRAP1 and TIAM1) regulate the β-Trcp pathway. In the presence of Wnt signaling, the binding of LRP5/6 and Fzd inhibits the activity of the Axin complex and the phosphorylation of β-catenin, which makes β-catenin enter the nucleus, and then bind to TEF/TCF to form a complex, which then recruits cofactors to initiate downstream gene expression. Some proteins (DKK2 (Dickkopf-related protein 2), DACT1, CDH11, GECG, PKM2, EZH2, CD44v6, MYC, and TERT), microRNAs (miR-1246, miR-9, miR-92a, miR-544a, and miR-483-5p), and long noncoding RNAs (lncR-β-catm and lncR-TCF7) regulate the activation of the Wnt/β-catenin pathway in CSCs

Automatic matches of the figure's words to Homo sapiens gene names (unchecked): LRP6, LRP5, MIR1246, APC, GSK3B, MIR544A, DKK2, TIAM1, DACT1, EZH2, TRAP1, TCF7, MYC, CD44, MMP7, PMP22, LGR5, SMYD3, HOXA5, TERT, TEF
